Organism: Bos taurus
Type: enzyme
General function: Energy production and conversion
Specific function: Core subunit of the mitochondrial membrane respiratory chain NADH dehydrogenase (Complex I) that is believed to belong to the minimal assembly required for catalysis. Complex I functions in the transfer of electrons from NADH to the respiratory chain. The immediate electron acceptor for the enzyme is believed to be ubiquinone.

Associated metabolites:
NAD; Ubiquinol; QH2; NADH; Ubiquinone; Ubiquinol-6

Protein: NADH-ubiquinone oxidoreductase chain 5 (gene ND5, UniProt B1P0J6, BMDBP00286)